RRP12 (SGD:S000005933)
GO-CAM causal activity model. Organism: Saccharomyces cerevisiae S288C.

Annotated activities:
- RRP12 has mRNA binding [high throughput direct assay: PMID 23222640]
- RRP12 acts in ribosome biogenesis [author statement supported by traceable reference: PMID 12067653]
- RRP12 acts in maturation of SSU-rRNA from tricistronic rRNA transcript (SSU-rRNA, 5.8S rRNA, LSU-rRNA) [author statement supported by traceable reference: PMID 12067653]
Other statements:
- RRP12 (located in cytoplasm) [high throughput direct assay: PMID 22842922]
- RRP12 (located in nucleolus) [high throughput direct assay: PMID 22842922]
- RRP12 (located in nucleus) [direct assay: PMID 14729571]
- RRP12 (located in ribosome) [author statement supported by traceable reference: PMID 12067653]
- RRP12 (part of 90S preribosome) [high throughput direct assay: PMID 12150911]